Regulated entity: STK25
Type: protein
Organism: Homo sapiens
Identifier: O00506
Protein name: Serine/threonine-protein kinase 25

Curated causal relations that act on it:
- PTPN13 (Tyrosine-protein phosphatase non-receptor type 13) down-regulates the activity of STK25 by dephosphorylation.
  Evidence (PMID 17657516; Homo sapiens): To investigate dephosphorylation of CCM3 by FAP-1, phosphorylated GST-CCM3 was incubated with cdFAP-1, and reactions were analyzed by autoradiography. Again, GST-STK25 phosphorylated GST-CCM3 and possessed autophosphorylation activity. cdFAP-1 of 0.005 U were sufficient to dephosphorylate GST-CCM3 as well as the kinase GST-STK25. More recently, the Golgi matrix protein GM130 was shown to function as a scaffold protein for STK25 and to activate STK25 through stimulation of autophosphorylation.